# CMIP
Organism: Homo sapiens
Identifier: Q8IY22
Protein name: C-Maf-inducing protein

Regulation collected from pathway and interaction resources:
AR (Androgen receptor) regulates transcription of CMIP [HTRIdb; PMID 20610535]

Intercellular roles and location: intracellular